Complex: SARS-CoV 9b complex
Organism: Severe acute respiratory syndrome-related coronavirus
Complex Portal accession: CPX-6101
Also called: SARS-CoV-2 ap9b complex; SARS-CoV-2 ORF9b complex
Assembly: Homodimer

Outer mitochondrial membrane-attached complex of SARS-CoV coronavirus that triggers proteasome-mediated degradation of DNM1L (O00429) and the MAVS signalosome components MAVS, TRAF3, TRAF6 and TOM70. Although the precise mechanisms remain unknown, it leads to suppression of mitochondrial fission, triggers mitochondria elongation, decreases type I interferon signalling and triggers formation of autophagosomes.

Properties: Twisted chains of ORF-9b dimers form an open three-dimensional mesh, via end-to-end packing of dimers via respective beta-sheets. Buried surface area: over 1500 A^2.

Gene Ontology: negative regulation of mitochondrial fission (GO:0090258); mitochondrial outer membrane (GO:0005741); suppression by virus of host type I interferon-mediated signaling pathway (GO:0039502); positive regulation of autophagosome assembly (GO:2000786); negative regulation of defense response to virus (GO:0050687); outer mitochondrial membrane protein complex (GO:0098799)

Components:
- 9b (ORF9b protein, UniProt P59636), 2 copies

Disease: Severe acute respiratory syndrome (SARS) [EFO:0000694]: A viral respiratory infection caused by the SARS coronavirus. It is transmitted through close person-to-person contact. It is manifested with high fever, headache, dry cough and myalgias. It may progress to pneumonia and cause death.
PDB structures: 2cme
Evidence: physical interaction evidence used in manual assertion (ECO:0000353); intact:EBI-25816558
References: PMID 16843897, PMID 25135833, PMID 32728199